ALKBH8-TRM112 methyltransferase complex
Type: complex
Organism: Homo sapiens
Identifier: SIGNOR-C660
Members: ALKBH8, TRMT112

Targets:
ALKBH8-TRM112 methyltransferase complex (complex) up-regulates Protein_methylation (phenotype) (indirect). PMID 34948388